Organism: Bos taurus
Type: enzyme
General function: Involved in nucleic acid binding

## Associated metabolites
trans-Aconitic acid; Zinc

Protein: ZNF304 protein (gene ZNF304, UniProt A6QLF1, BMDBP01757)